Caption: The role of PDHC in the metabolism of sepsis. During the process of glycolysis, one molecule of glucose is broken down into two molecules of pyruvate. Inactivation of PDHC results into anaerobic glycolysis, which is the primary metabolic pathway in sepsis. By contrast, activation of PDHC leads to pyruvate translocation to mitochondrial and the consequent acceleration of aerobic oxidation. A group of drugs that target PDHC activation, including dichloroacetate (DCA), thiamine, amrinone, ciprofloxacin, and TNF-binding protein (TNFbp), have been shown to ameliorate the symptoms of sepsis.
Paper: The Pyruvate Dehydrogenase Complex in Sepsis: Metabolic Regulation and Targeted Therapy. Zhenhua Zeng, et al. Front Nutr. 2021;8:783164. PMC8712327, F1
Pathway figure: Pyruvate Dehydrogenase Complex in Sepsis: Metabolic Regulation and Targeted Therapy
